Pathway figure: Overview of melatonin action on the delay of PPD of cassava tuberous roots
Paper: Comparative Physiological and Transcriptomic Analyses Reveal the Actions of Melatonin in the Delay of Postharvest Physiological Deterioration of Cassava. Wei Hu, et al. Front Plant Sci. 2016;7:736. PMC4882330, F7

Caption: Overview of melatonin action on the delay of PPD of cassava tuberous roots. At early stage of the PPD process, coincidently with oxidative burst, melatonin acted on inducing cells to sense and transduct ROS signaling through calcium signaling and related transcription factors, thus resulting in the induction of ROS-scavenging genes to relieve ROS injury and delay of PPD. Melatonin-mediated starch degradation may provide energy for the active ROS-scavenging process at early stage of PPD. At middle and late stages, melatonin function on repressing starch degradation, benefit for improving food characteristics and quality of cassava. During all three stages, the repression of starch synthesis pathway by melatonin may represent an action of melatonin-mediated saving resources of cells in tuberous roots.
